One subsystem of Casini2022 - Methanothermobacter marburgensis Marburg (BioModels MODEL2211290003), a genome-scale metabolic model of Methanothermobacter marburgensis str. Marburg: 4 reactions and 4 genes.

- Guanosine 5'-triphosphate + S-Adenosyl-L-methionine, SAM + NADH ⇌ (8S)-3',8-Cyclo-7,8-dihydroguanosine 5'-triphosphate + 5'-Deoxyadenosine, 5'-da + L-Methionine + NAD+ + Intracellular proton, H+_c in the cytosol. MoaA: GTP 3',8-cyclase (EC 4.1.99.22), encoded by ISG34_00665.
- (8S)-3',8-Cyclo-7,8-dihydroguanosine 5'-triphosphate + H2O ⇌ Precursor Z, Cyclic pyranopterin monophosphate + Diphosphate in the cytosol. MoaC: cyclic pyranopterin monophosphate synthase (EC 4.6.1.17), encoded by ISG34_05925.
- Precursor Z, Cyclic pyranopterin monophosphate + 2 Hydrogen sulfide → Molybdopterin + 2 H2O in the cytosol. MoaE: molybdopterin synthase (EC 2.8.1.12), encoded by ISG34_02980.
- ATP + Molybdopterin → Diphosphate + Adenylated molybdopterin in the cytosol. MoaB: Molybdopterin adenylyltransferase (EC 2.7.7.75), encoded by ISG34_02135.

Genes: ISG34_00665, ISG34_05925, ISG34_02980, ISG34_02135

Subsystem: Methanogenesis: Molybdopterin biosynthesis